Col26a1
Organism: Mus musculus
Protein name: Collagen alpha-1(XXVI) chain

Receptors in cell-cell communication lists:
1. Itga1+Itgb1: listed by LIANA mouse consensus
2. Itga10+Itgb1: listed by LIANA mouse consensus
3. Itga11+Itgb1: listed by LIANA mouse consensus
4. Itga2+Itgb1: listed by LIANA mouse consensus